microRNA: hsa-miR-626
Species: Homo sapiens
Database: DIANA-TarBase

Experimentally supported targets (70):
- ACO1 (aconitase 1)
- AKAP13 (A-kinase anchoring protein 13)
- ANKRD52 (ankyrin repeat domain 52)
- APP (amyloid beta precursor protein)
- ATF1 (activating transcription factor 1)
- ATP6V1B2 (ATPase H+ transporting V1 subunit B2)
- CCN2 (cellular communication network factor 2)
- CDCA8 (cell division cycle associated 8)
- CEP170 (centrosomal protein 170)
- CNST (consortin, connexin sorting protein)
- COPB1 (coat protein complex I subunit beta 1)
- COPS2 (COP9 signalosome subunit 2)
- CORO2B (coronin 2B)
- DDX17 (DEAD-box helicase 17)
- DDX5 (DEAD-box helicase 5)
- DNM2 (dynamin 2)
- DR1 (down-regulator of transcription 1)
- EBF3 (EBF transcription factor 3)
- EFTUD2 (elongation factor Tu GTP binding domain containing 2)
- EIF4A2 (eukaryotic translation initiation factor 4A2)
- ELF1 (E74 like ETS transcription factor 1)
- ELOC (elongin C)
- FAM120A (family with sequence similarity 120 member A)
- GHITM (growth hormone inducible transmembrane protein)
- GNA12 (G protein subunit alpha 12)
- GPATCH8 (G-patch domain containing 8)
- GSPT1 (G1 to S phase transition 1)
- H1-10 (H1.10 linker histone)
- H3C2 (H3 clustered histone 2)
- HAS2 (hyaluronan synthase 2)
- HSP90AB1 (heat shock protein 90 alpha family class B member 1)
- JMY (junction mediating and regulatory protein, p53 cofactor)
- KDM5B (lysine demethylase 5B)
- LDLR (low density lipoprotein receptor)
- LNPEP (leucyl and cystinyl aminopeptidase)
- LRRC41 (leucine rich repeat containing 41)
- LUZP1 (leucine zipper protein 1)
- MBNL1 (muscleblind like splicing regulator 1)
- MCL1 (MCL1 apoptosis regulator, BCL2 family member)
- MED15 (mediator complex subunit 15)
- MMP14 (matrix metallopeptidase 14)
- MMP2 (matrix metallopeptidase 2)
- MOB1A (MOB kinase activator 1A)
- MRPL37 (mitochondrial ribosomal protein L37)
- MYC (MYC proto-oncogene, bHLH transcription factor)
- NCBP1 (nuclear cap binding protein subunit 1)
- NT5DC2 (5'-nucleotidase domain containing 2)
- OXSR1 (oxidative stress responsive kinase 1)
- PABPC4 (poly(A) binding protein cytoplasmic 4)
- PLXNA1 (plexin A1)
- POSTN (periostin)
- PPP3R1 (protein phosphatase 3 regulatory subunit B, alpha)
- RANBP2 (RAN binding protein 2)
- RTN4 (reticulon 4)
- SAE1 (SUMO1 activating enzyme subunit 1)
- SPAG5 (sperm associated antigen 5)
- THY1 (Thy-1 cell surface antigen)
- TNFAIP3 (TNF alpha induced protein 3)
- TRA2B (transformer 2 beta homolog)
- TTPAL (alpha tocopherol transfer protein like)
- TUBA1B (tubulin alpha 1b)
- TUBB2A (tubulin beta 2A class IIa)
- UCHL1 (ubiquitin C-terminal hydrolase L1)
- UMPS (uridine monophosphate synthetase)
- USP9X (ubiquitin specific peptidase 9 X-linked)
- YPEL5 (yippee like 5)
- YWHAQ (tyrosine 3-monooxygenase/tryptophan 5-monooxygenase activation protein theta)
- YWHAZ (tyrosine 3-monooxygenase/tryptophan 5-monooxygenase activation protein zeta)
- ZNF217 (zinc finger protein 217)
- ZNF521 (zinc finger protein 521)
